HOL1 (SGD:S000005338)
Organism: Saccharomyces cerevisiae S288C
Type: Gene Ontology causal activity model

Annotated activities:
- HOL1 has alcohol transmembrane transporter activity [mutant phenotype: PMID 2405251]
- HOL1 acts in organic hydroxy compound transport [mutant phenotype: PMID 2405251]
- HOL1 acts in monoatomic cation transport [mutant phenotype: PMID 8955402]
- HOL1 has transmembrane transporter activity [mutant phenotype: PMID 8955402]
Other statements:
- HOL1 (located in cell periphery) [high throughput direct assay: PMID 26928762]
- HOL1 (located in fungal-type vacuole) [high throughput direct assay: PMID 26928762]
- HOL1 (located in mitochondrion) [high throughput direct assay: PMID 16823961]